Clic1 (MGI:MGI:2148924)
GO-CAM causal activity model. Organism: Mus musculus.

Annotated activities:
- Clic1 has chloride channel activity [sequence orthology: GO_REF:0000008]
- Clic1 acts causally upstream of or within positive regulation of osteoblast differentiation [direct assay: PMID 19703605]
- Clic1 acts causally upstream of or within regulation of mitochondrial membrane potential [mutant phenotype: PMID 19703605]
- Clic1 acts causally upstream of or within chloride transport [sequence orthology: GO_REF:0000008]
Other statements:
- Clic1 (located in mitochondrion) [direct assay: PMID 19703605]
- Clic1 (located in nuclear envelope) [sequence orthology: GO_REF:0000008]
- Clic1 (located in nucleus) [direct assay: PMID 19703605]